Causal activity model. Organism: Danio rerio.

1. activity of thbd [mutant phenotype: PMID 42569427]
   is causally upstream of or within regulation of blood coagulation [mutant phenotype: PMID 42569427]

Gene products: thbd

Model: Regulation of blood coagulation enabled by thbd Drer